Pathway: pyridoxal 5'-phosphate salvage
Organism: Dichelobacter nodosus (strain VCS1703A)

Class: Cofactor metabolism

Sub-pathway: pyridoxal 5'-phosphate from pyridoxamine 5'-phosphate
Step 1 of 1: Pyridoxine/pyridoxamine 5'-phosphate oxidase, gene pdxH (DNO_1023), UniProt A5EXX0, EC 1.4.3.5
  pyridoxamine 5'-phosphate + O2 + H2O = pyridoxal 5'-phosphate + H2O2 + NH4(+) [RHEA:15817]
  pyridoxine 5'-phosphate + O2 = pyridoxal 5'-phosphate + H2O2 [RHEA:15149]
  Cofactors: FMN
  Evidence for the pathway: by sequence model

Sub-pathway: pyridoxal 5'-phosphate from pyridoxine 5'-phosphate
Step 1 of 1: Pyridoxine/pyridoxamine 5'-phosphate oxidase, gene pdxH (DNO_1023), UniProt A5EXX0, EC 1.4.3.5
  pyridoxamine 5'-phosphate + O2 + H2O = pyridoxal 5'-phosphate + H2O2 + NH4(+) [RHEA:15817]
  pyridoxine 5'-phosphate + O2 = pyridoxal 5'-phosphate + H2O2 [RHEA:15149]
  Cofactors: FMN
  Evidence for the pathway: by sequence model
